G3bp1: innate immunity interactions
Curated in InnateDB. Organism: Mus musculus.

Complex of 291 interactors (physical association; G3bp1 rna, Mug1 rna, Sepsecs rna, Kif24 rna, Rtn3 rna, Tmem210 rna, Bpifb5 rna, Bcas1 rna, Mamld1 rna, 4933411K16Rik rna, Mfge8 rna, Tead3 rna, Cope rna, P4htm rna, Dnttip1 rna, Rab11fip2 rna, Dnajc10 rna, Src rna, Fbxo28 rna, Fstl4 rna, Mrpl15 rna, Zc3h10 rna, Mob3b rna, Mt4 rna, Bdkrb1 rna, Hmox1 rna, 6030452D12Rik rna, Ubr3 rna, Ikbke rna, Ctnna1 rna, Dcaf7 rna, Kndc1 rna, Camk1g rna, Dcaf5 rna, Hira rna, Ranbp2 rna, Kpnb1 rna, Mink1 rna, BC025446 rna, 1700019G17Rik rna, Ddx17 rna, Taar9 rna, Pgf rna, Mapk8ip2 rna, Rps2 rna, Slc25a4 rna, Chid1 rna, Slc25a1 rna, Pycrl rna, Tmprss3 rna, Gm6460 rna, Draxin rna, Tnxb rna, Fus rna, Rangap1 rna, Stk17b rna, Gtpbp6 rna, Fgfr4 rna, Miox rna, 2310061C15Rik rna, Tnrc6c rna, Nlrc5 rna, Epn1 rna, Dlst rna, Neu1 rna, Asb13 rna, Rere rna, Luc7l2 rna, Srsf1 rna, Ccnc rna, Ebf4 rna, Chd4 rna, Mknk2 rna, Hadh rna, Scarf2 rna, 2310036O22Rik rna, Acsf2 rna, Cxcr4 rna, Ddi2 rna, Mtch2 rna, Zfp692 rna, Ifngr2 rna, March6 rna, Rundc3a rna, Snhg3 rna, Kpna2 rna, Sox15 rna, BC005537 rna, Hdac10 rna, Pcsk7 rna, Npm3 rna, Pfkl rna, Gabarap rna, Serpina10 rna, Ddx51 rna, Sdk2 rna, Csnk1g2 rna, Pi4ka rna, Rnf115 rna, Sumo3 rna, Gnpat rna, Masp2 rna, Tbrg4 rna, Vamp2 rna, Sdf2l1 rna, Alg9 rna, Cth rna, Parvg rna, Tssk5 rna, Sh3rf1 rna, Zranb2 rna, Sec24c rna, Recql5 rna, Psmd6 rna, Parl rna, Rsl24d1 rna, Rnf5 rna, Mdn1 rna, Rab4b rna, Rexo1 rna, Thumpd3 rna, Atp13a2 rna, Pou2af1 rna, Timm23 rna, Chd3 rna, Tmbim6 rna, Ifrd2 rna, Srsf5 rna, Gnas rna, Smg5 rna, Hnrnpab rna, Mal rna, Pex19 rna, Srpr rna, Rnf4 rna, Olfr1163 rna, Traf2 rna, Bap1 rna, Aspa rna, Shisa5 rna, Acaca rna, Ddx50 rna, Olfr684 rna, Rbx1 rna, Coq6 rna, Dtnb rna, Eif4g1 rna, Morc2a rna, Opn5 rna, Anapc2 rna, Lrrc33 rna, Rabggtb rna, Pdia6 rna, Tcf3 rna, Glt8d1 rna, Wdr61 rna, Inhbb rna, Adnp2 rna, Ilf3 rna, Ubp1 rna, Ranbp3 rna, R3hdm1 rna, Mcm7 rna, Xrn2 rna, Hiat1 rna, Mcm4 rna, Pa2g4 rna, P2rx4 rna, Dand5 rna, Slc29a1 rna, Elovl1 rna, Ccna2 rna, Rbm38 rna, Dtymk rna, Appbp2 rna, ORF61 rna, Mef2d rna, Mkrn1 rna, Tkt rna, Ddx49 rna, Dgkz rna, Amy1 rna, Nat10 rna, Ankzf1 rna, Cabin1 rna, Ptp4a2 rna, Lactb2 rna, Pml rna, Imp3 rna, Polr2d rna, Bst2 rna, Emd rna, 2010204K13Rik rna, D4Wsu53e rna, Lrrc71 rna, Rcl1 rna, Arhgap23 rna, Ahcy rna, Bhlhe40 rna, Cyb5r1 rna, Bag3 rna, Ivns1abp rna, Lphn1 rna, Ak2 rna, Spcs3 rna, Tug1 rna, Nedd8 rna, B4galt1 rna, Pitpnm2 rna, 2410001C21Rik rna, Actc1 rna, Rasal1 rna, Rnf123 rna, TDPOZ1 rna, 1300001I01Rik rna, Xrcc6bp1 rna, Rer1 rna, Cyb5b rna, Pcnp rna, Stmn1 rna, Nup62 rna, Gna11 rna, Ncapd2 rna, Dpp7 rna, Vipas39 rna, Arfgap1 rna, Cd72 rna, Mll2 rna, Klhdc2 rna, Mll3 rna, Rmnd1 rna, 2810008D09Rik rna, Wdr77 rna, Slc35c2 rna, Tlk2 rna, Pdcd6 rna, Irf3 rna, Rgl2 rna, Rrnad1 rna, Clk1 rna, BC005624 rna, Zcchc17 rna, Fermt3 rna, Dync1li1 rna, Ing4 rna, Ace rna, Mettl22 rna, Tef rna, Dnaja3 rna, Pafah1b3 rna, Pdcd11 rna, Atp2a1 rna, Sall1 rna, Ctsa rna, Atg4d rna, Rbm6 rna, Slc25a12 rna, Psmb7 rna, Dctn2 rna, Ino80 rna, Chtop rna, Fbxl3 rna, Bmi1 rna, Csnk1d rna, Arl1 rna, Clcn4-2 rna, Tuba3a rna, Oxct1 rna, Trim25 rna, Tbc1d23 rna, Pnp rna, Mbtd1 rna, Trim11 rna, Akt3 rna, Kif1c rna, Prpsap1 rna, Smap2 rna, Larp1 rna, Olfr456 rna, Supt4h1 rna, Spata2 rna, Uhrf1bp1l rna, Sae1 rna). rna immunoprecipitation, B cell, spleen, PMID 23553835
Complex of 3 interactors (physical association). coimmunoprecipitation, epithelial cell, teratocarcinoma cell line, PMID 15086518
Complex of 3 interactors (physical association). pull down, epithelial cell, teratocarcinoma cell line, PMID 15086518
Complex of 5 interactors (physical association). pull down, epithelial cell, teratocarcinoma cell line, PMID 15086518
Ddx58 interacts with G3bp1 (physical association; G3bp1 rna). rna immunoprecipitation, B cell, spleen, PMID 23553835
G3bp1 interacts with Mapt (physical association; Mapt rna). coimmunoprecipitation, epithelial cell, teratocarcinoma cell line, PMID 15086518